C1z-C2y:O1a-*:C2y+C5x+N1x-C2y+C5x+N2x; N1x-N2x:*-*:C1y+C1z-C1y+C2y
KEGG reaction class RC01208 (atom-type changes at the reaction centre, the different atoms and the matched atoms)

## Substrate-product pairs
* Dihydrobiopterin / 4a-Hydroxytetrahydrobiopterin

## Reactions
* 4a-Hydroxytetrahydrobiopterin <=> Dihydrobiopterin + H2O (R04734)

## Pathways
* Folate biosynthesis (rn00790)
* Metabolic pathways (rn01100)

## Orthologs
* 4a-hydroxytetrahydrobiopterin dehydratase [EC:4.2.1.96] (K01724)
